Iopamidol
Homo sapiens, Comparative Toxicogenomics Database, MeSH D007479

Iopamidol results in increased expression of mRNA:
- BAK1, BAX, BBC3, CASP9, CRYAB, FABP3, FABP4, MAP3K1, MAPK14, PMAIP1, RELA, S100A4, SOX9, TP53, TUBB3 (PMID 29705293)

Iopamidol results in decreased expression of mRNA:
- CXCL8, IFI44, IFIH1, MX1, OAS3, RSAD2, STAT1, USP18 (PMID 29705293)

Iopamidol results in decreased expression of protein:
- ENG, THY1 (PMID 29705293)

Interactions in context:
- Iopamidol results in increased expression of and results in increased cleavage of CASP9 protein (PMID 29705293)

Effects on cell and tissue processes:
- Iopamidol results in increased negative regulation of cell population proliferation, in HEK293 Cells (PMID 29705293)
- Iopamidol results in increased negative regulation of cell population proliferation, in Umbilical Cord, Mesenchymal Stem Cells, Cells, Cultured (PMID 29705293)
- Iopamidol results in increased positive regulation of apoptotic process, in Umbilical Cord, Mesenchymal Stem Cells, Cells, Cultured (PMID 29705293)
- Iopamidol results in increased positive regulation of cell death, in Bone Marrow, Mesenchymal Stem Cells, Cells, Cultured (PMID 29705293)
- Iopamidol results in increased positive regulation of cell death, in HEK293 Cells (PMID 29705293)
- Iopamidol results in increased positive regulation of cell differentiation, in Umbilical Cord, Mesenchymal Stem Cells, Cells, Cultured (PMID 29705293)
